MNXR123428: lycopene elongase/hydratase (flavuxanthin-forming)

Reaction: diphosphate + nonaflavuxanthin + a reduced two electron carrier = dimethylallyl diphosphate + all-trans-lycopene + Acceptor + H2O
Not balanced or not checked.
Compounds:
- diphosphate (MNXM11; chebi:33019), HO7P2, charge -3, SMILES [H]OP(=O)([O-])OP(=O)([O-])[O-]
- nonaflavuxanthin (MNXM165018; chebi:139514), C45H64O, charge 0, SMILES C=C(C)C(C/C=C(\C)CO)CC/C(C)=C/C=C/C(C)=C/C=C/C(C)=C/C=C/C=C(C)/C=C/C=C(C)/C=C/C=C(\C)CCC=C(C)C
- a reduced two electron carrier (MNXM36; metacycM:Donor-H2), H4*, charge 0, SMILES [H][*]([H])([H])[H]
- dimethylallyl diphosphate (MNXM132; chebi:57623), C5H9O7P2, charge -3, SMILES CC(C)=CCOP(=O)([O-])OP(=O)([O-])[O-]
- all-trans-lycopene (MNXM1364638; chebi:15948), C40H56, charge 0, SMILES CC(C)=CCC/C(C)=C/C=C/C(C)=C/C=C/C(C)=C/C=C/C=C(C)/C=C/C=C(C)/C=C/C=C(\C)CCC=C(C)C
- Acceptor (MNXM8975; keggC:C00028)
- H2O (WATER; mnx:WATER), H2O, charge 0, SMILES [H]O[H]
EC numbers: 2.5.1.149 (lycopene elongase/hydratase (flavuxanthin-forming))

The same reaction in each source database:
- MetaCyc RXN18HP-8: prenyl diphosphate + all-trans-lycopene + H2O + an oxidized electron carrier => nonaflavuxanthin + diphosphate + a reduced two electron carrier
- ModelSEED rxn43435: H2O + DMAPP + Lycopene + Acceptor = PPi + Donor-H2 + nonaflavuxanthin
